Pathway figure: Schematic of exosome secretion in a cancer cell model
Paper: The Genomic and Proteomic Content of Cancer Cell-Derived Exosomes. Meredith C. Henderson, et al. Front Oncol. 2012;2:38. PMC3355967, Figure 1
Possible Homo sapiens genes, matched automatically to the figure's text: RAB27A, RAB27B, RAB2B, RAB9A, RAB5A, RAB13

Caption: Schematic of exosome secretion in a cancer cell model. Exosomes are secreted via a constitutive pathway involving the Trans-Golgi Network and/or inducible pathways, which can be activated by a p53-mediated response to DNA damage or Rab GTPases. Characteristic protein and RNA components are shown for a canonical exosome. Exosomes released from cancer cells can be taken up by neighboring cells and are capable of inducing pathways involved in cancer initiation and progression.
